MNXR171943: reaction in the MetaNetX namespace

Reaction: N-tetracosanoyl-taurine + H2O = taurine + tetracosanoate
Mass and charge balanced.
Compounds:
- N-tetracosanoyl-taurine (MNXM163516; chebi:132049), C26H52NO4S, charge -1, SMILES CCCCCCCCCCCCCCCCCCCCCCCC(=O)NCCS(=O)(=O)[O-]
- H2O (WATER; mnx:WATER), H2O, charge 0, SMILES [H]O[H]
- taurine (MNXM282; chebi:507393), C2H7NO3S, charge 0, SMILES [NH3+]CCS(=O)(=O)[O-]
- tetracosanoate (MNXM3297; chebi:31014), C24H47O2, charge -1, SMILES CCCCCCCCCCCCCCCCCCCCCCCC(=O)[O-]

The same reaction in each source database:
- Rhea 63140: N-tetracosanoyl-taurine + H2O = tetracosanoate + taurine
